Reaction: diphosphate (MNXM11) + 3-nonaprenyl-4-hydroxybenzoate (MNXM733463) = 4-hydroxybenzoate (MNXM164) + all-trans-nonaprenyl diphosphate (MNXM741170)
Not balanced or not checked.
Compounds:
- diphosphate (MNXM11; chebi:33019), HO7P2, charge -3, SMILES [H]OP(=O)([O-])OP(=O)([O-])[O-]
- 3-nonaprenyl-4-hydroxybenzoate (MNXM733463; seedM:cpd28920)
- 4-hydroxybenzoate (MNXM164; chebi:17879), C7H5O3, charge -1, SMILES O=C([O-])C1=CC=C(O)C=C1
- all-trans-nonaprenyl diphosphate (MNXM741170; chebi:58391), C45H73O7P2, charge -3, SMILES CC(C)=CCC/C(C)=C/CC/C(C)=C/CC/C(C)=C/CC/C(C)=C/CC/C(C)=C/CC/C(C)=C/CC/C(C)=C/CC/C(C)=C/COP(=O)([O-])OP(=O)([O-])[O-]

The same reaction in each source database:
- ModelSEED: 4-Hydroxybenzoate + Solanesyl diphosphate = PPi + 3-nonaprenyl-4-hydroxybenzoate

Names: RXNQT-4158.c
EC numbers: 2.5.1.-
Source identifiers: ModelSEED rxn28907
MetaNetX MNXR178603
